Glycogen biosynthesis in Syntrophotalea carbinolica (strain DSM 2380 / NBRC 103641 / GraBd1) (Pelobacter carbinolicus)

Class: Glycan biosynthesis

Member: Glycogen synthase, gene glgA (Pcar_2954), UniProt Q3A0B8, EC 2.4.1.21
  [(1->4)-alpha-D-glucosyl](n) + ADP-alpha-D-glucose = [(1->4)-alpha-D-glucosyl](n+1) + ADP + H(+) [RHEA:18189]
  Function: Synthesizes alpha-1,4-glucan chains using ADP-glucose.
  Evidence for the pathway: by sequence model
